TSHR (thyroid stimulating hormone receptor)
Signalling relations curated in SPIKE. Organism: Homo sapiens.

- Member of: Rhodopsin-delta (family)
- Interacts with: STAT3 (IP) [PMID 16189514]; CANX (IP) [PMID 16189514]; GNA13 (IP) [PMID 16189514]; GNA12 (IP) [PMID 16189514]; CALR (IP) [PMID 16189514]